L-aspartyl-glycine(out) + 2 H(+)(out) = L-aspartyl-glycine(in) + 2 H(+)(in)
Rhea reaction RHEA:71683

Participants:
- L-aspartyl-glycine [Asp-Gly(1−)] (outside): CHEBI:191203; formula C6H9N2O5, charge -1; SMILES [NH3+][C@@H](CC(=O)[O-])C(=O)NCC(=O)[O-]
- 2 x H(+) [hydron] (outside): CHEBI:15378; formula H, charge 1; SMILES [H+]
- L-aspartyl-glycine [Asp-Gly(1−)] (inside): CHEBI:191203; formula C6H9N2O5, charge -1; SMILES [NH3+][C@@H](CC(=O)[O-])C(=O)NCC(=O)[O-]
- 2 x H(+) [hydron] (inside): CHEBI:15378; formula H, charge 1; SMILES [H+]
Reaction SMILES (left to right): [NH3+][C@@H](CC(=O)[O-])C(=O)NCC(=O)[O-].[H+].[H+]>>[NH3+][C@@H](CC(=O)[O-])C(=O)NCC(=O)[O-].[H+].[H+]
Status: approved, transport across a membrane, chemically balanced.

Enzymes curated in Swiss-Prot (5 proteins, 5 organisms):
- Oryctolagus cuniculus (Rabbit): SLC15A1, Solute carrier family 15 member 1 (P36836; physiological direction left-to-right; experimental; PMID:12082113)
- Canis lupus familiaris (Dog) (Canis familiaris): SLC15A1, Solute carrier family 15 member 1 (Q8WMX5; physiological direction left-to-right; by similarity)
- Homo sapiens (Human): SLC15A1, Solute carrier family 15 member 1 (P46059; physiological direction left-to-right; by similarity)
- Mus musculus (Mouse): Slc15a1, Solute carrier family 15 member 1 (Q9JIP7; physiological direction left-to-right; by similarity)
- Rattus norvegicus (Rat): Slc15a1, Solute carrier family 15 member 1 (P51574; physiological direction left-to-right; by similarity)

Literature: PMID:12082113
